Pathway figure: Possible mechanism of Wilms tumor 1 antisense RNA (WT1-AS) functioning
Paper: Long Non-coding Wilms Tumor 1 Antisense RNA in the Development and Progression of Malignant Tumors. Ye Zhang, et al. Front Oncol. 2020;10:35. PMC7033608, F3
Automatic matches of the figure's words to Homo sapiens gene names (unchecked): WT1-AS, WT1, FOXN2

Caption: Possible mechanism of Wilms tumor 1 antisense RNA (WT1-AS) functioning. (A) A heteroduplex formed by the combination of WT1-AS and Wilms tumor 1 (WT1) mRNA could regulate the expression of WT1 protein. (B) WT1-AS can bind to WT1 protein to regulate the abundance of WT1 protein. (C) WT1-AS can directly bind to the TATA region of the WT1 promoter, inhibit WT1 transcription, and downregulate WT1 protein expression, thereby inhibiting the JAK/STAT3 signaling pathway. (D) WT1-AS can bind as a molecular decoy to miR-203a-5p and miR-330-5p and can inhibit the translation of downstream genes, including TP53 and FOXN2. (E) WT1-AS can reduce extracellular signal-regulated kinase (ERK) phosphorylation.
